MNXR169834: reaction in the MetaNetX namespace

Reaction: a bacteriochlorophyllide e + H2O = a 7(1),7(1)-dihydroxybacteriochlorophyllide c
Mass and charge balanced.
Compounds:
- a bacteriochlorophyllide e (MNXM164451; chebi:136512), C32H27MgN4O5*2, charge -1, SMILES [*]CC1=C(C=O)C2=[N+]3C1=CC1=C([*])C4=C5C(=C6[C@@H](CCC(=O)[O-])[C@H](C)C7=[N+]6[Mg-2]3(N3C(=C2)C(C(C)O)=C(C)C3=C7C)N15)CC4=O
- H2O (WATER; mnx:WATER), H2O, charge 0, SMILES [H]O[H]
- a 7(1),7(1)-dihydroxybacteriochlorophyllide c (MNXM490895; chebi:136513), C32H29MgN4O6*2, charge -1, SMILES [*]CC1=C(C(O)O)C2=[N+]3C1=CC1=C([*])C4=C5C(=C6[C@@H](CCC(=O)[O-])[C@H](C)C7=[N+]6[Mg-2]3(N3C(=C2)C(C(C)O)=C(C)C3=C7C)N15)CC4=O

The same reaction in each source database:
- Rhea 52260: a 7(1),7(1)-dihydroxybacteriochlorophyllide c = a bacteriochlorophyllide e + H2O
